Organism: Homo sapiens
Source: DisGeNet, disease

Members (10):
BCHE, BDNF, CYP2D6, FGF2, HBEGF, NES, NGF, NTF3, OXT, POMC

Category: Cryptogenic Tonic-Clonic Epilepsy